Prometryne
Homo sapiens, Comparative Toxicogenomics Database, MeSH D011400

Interactions in context:
- Prometryne binds to and results in increased activity of NR1I2 protein (PMID 21115097)
